paclitaxel
Type: natural product, approved drug

Targets:
- Pregnane X receptor [NR1I2] (agonist; pEC50 5.3; human; PMID 11329060)
- TLR4 [Tlr4] (agonist, non-selective; mouse; PMID 10644670)
- tubulin beta class I [TUBB] (inhibitor, inhibition; pEC50 8.1; human; Mitotic cell cycle arrest in A431 cells; PMID 16377187)